Hypoxia inducible factor-1A (HIF-1A) is a major transcriptional regulator whose levels increase in hypoxia, leading to flipping the “angiogenic switch” on
Neurovascular patterning cues and implications for central and peripheral neurological disease. Nicholas T. Gamboa, et al. Surg Neurol Int. 2017;8:208. PMC5609400, F4

Hypoxia inducible factor-1α (HIF-1α) is a major transcriptional regulator whose levels increase in hypoxia, leading to flipping the “angiogenic switch” on. (Left) Under normoxic conditions, HIF-1α is hydroxylated by prolyl hydroxylase (PHD) enzymes and the VHL-mediated ubiquitin proteasome pathway rapidly degrades HIF-1α, maintaining low levels of intracellular HIF-1α. (Right) Under hypoxic conditions, the PHD enzymes, which require oxygen as a substrate, are unable to hydroxylate HIF-1α's proline residue thus leading to escape from the degradation pathway and increased levels intracellular HIF-1α. Accumulation of HIF-1α leads to formation of a heterodimer with HIF-1β before translocating to the nucleus to serve as a potent activator of pro-angiogenic gene expression
